Organism: Homo sapiens
Source: Phosphatome, family

Members (5):
1. NT5C2, NT5DC1, NT5DC2, NT5DC3, NT5DC4

Category: cN-II nucleotidases